alcohol dehydrogenase (cytochrome c)
Rhea reaction RHEA:51020

Enzyme classification: EC 1.1.2.8, alcohol dehydrogenase (cytochrome c)
Equation: a primary alcohol + 2 Fe(III)-[cytochrome c] = an aldehyde + 2 Fe(II)-[cytochrome c] + 2 H(+)
Left side:
- a primary alcohol [primary alcohol]: CHEBI:15734; formula CH3OR, charge 0; SMILES *CO
- 2 x Fe(III)-[cytochrome c]: GENERIC:14399; reactive part Fe(3+) (CHEBI:29034)
Right side:
- an aldehyde [aldehyde]: CHEBI:17478; formula CHOR, charge 0; SMILES *C=O
- 2 x Fe(II)-[cytochrome c]: GENERIC:10350; reactive part Fe(2+) (CHEBI:29033)
- 2 x H(+) [hydron]: CHEBI:15378; formula H, charge 1; SMILES [H+]
Reaction SMILES (left to right): *C([H])([H])O.[Fe+3].[Fe+3]>>*C([H])=O.[Fe+2].[Fe+2].[H+].[H+]
Status: approved, chemically balanced.
Gene Ontology function: GO:0052934 alcohol dehydrogenase (cytochrome c) activity
Cross-references: MetaCyc RXN-11333
Specific form of: a primary alcohol + A = an aldehyde + AH2 (RHEA:14685)
General form of 10 reaction(s):
- butan-1-ol + 2 Fe(III)-[cytochrome c] = butanal + 2 Fe(II)-[cytochrome c] + 2 H(+) (RHEA:43432)
- 2 Fe(III)-[cytochrome cL] + a primary alcohol = 2 Fe(II)-[cytochrome cL] + an aldehyde + 2 H(+) (RHEA:51004)
- 2-chloroethanol + 2 Fe(III)-[cytochrome c] = chloroacetaldehyde + 2 Fe(II)-[cytochrome c] + 2 H(+) (RHEA:55944)
- ethanol + 2 Fe(III)-[cytochrome c] = acetaldehyde + 2 Fe(II)-[cytochrome c] + 2 H(+) (RHEA:62200)
- 1-propanol + 2 Fe(III)-[cytochrome c] = propanal + 2 Fe(II)-[cytochrome c] + 2 H(+) (RHEA:62204)
- 2-phenylethanol + 2 Fe(III)-[cytochrome c] = 2-phenylacetaldehyde + 2 Fe(II)-[cytochrome c] + 2 H(+) (RHEA:79319)
- octan-1-ol + 2 Fe(III)-[cytochrome c] = octanal + 2 Fe(II)-[cytochrome c] + 2 H(+) (RHEA:79323)
- hexan-1-ol + 2 Fe(III)-[cytochrome c] = hexanal + 2 Fe(II)-[cytochrome c] + 2 H(+) (RHEA:79331)
- cinnamyl alcohol + 2 Fe(III)-[cytochrome c] = cinnamaldehyde + 2 Fe(II)-[cytochrome c] + 2 H(+) (RHEA:79335)
- farnesol + 2 Fe(III)-[cytochrome c] = farnesal + 2 Fe(II)-[cytochrome c] + 2 H(+) (RHEA:79359)

Enzymes curated in Swiss-Prot (4 proteins, 3 organisms):
- Pseudomonas aeruginosa (strain ATCC 15692 / DSM 22644 / CIP 104116 / JCM 14847 / LMG 12228 / 1C / PRS 101 / PAO1): exaA, Quinoprotein ethanol dehydrogenase (Q9Z4J7; physiological direction left-to-right; experimental; PMID:19224199, PMID:8380982, PMID:3144289)
- Pseudomonas putida (Arthrobacter siderocapsulatus): qedA, Quinoprotein ethanol dehydrogenase (A8R3S4; physiological direction left-to-right; curator inference; PMID:18218017, PMID:7730276)
- Pseudomonas putida (strain ATCC 47054 / DSM 6125 / CFBP 8728 / NCIMB 11950 / KT2440): pedH, Quinoprotein alcohol dehydrogenase PedH (Q88JH0; physiological direction left-to-right; curator inference; PMID:28655819); pedE, Quinoprotein alcohol dehydrogenase PedE (Q88JH5; physiological direction left-to-right; curator inference; PMID:28655819)

Literature: PMID:10075429, PMID:15094044, PMID:7730276, PMID:10736230, PMID:3144289, PMID:19224199
